CSN1S2AP (casein alpha s2-like A, pseudogene)
Signalling relations curated in SPIKE. Organism: Homo sapiens.

- Upstream: ATM regulates (effect not stated) CSN1S2AP by phosphorylation. Shelly